MNXR204013: reaction in the MetaNetX namespace

Reaction: D-glucuronate (MNXM1105765) + 4-Hydroxyvoriconazole (MNXM1560288) = 4-Hydroxyvoriconazole Glucuronide (MNXM1560289) + H2O (WATER)
Not balanced or not checked.
Compounds:
- D-glucuronate (MNXM1105765; chebi:58720), C6H9O7, charge -1, SMILES O=C([O-])[C@H]1OC(O)[C@H](O)[C@@H](O)[C@@H]1O
- 4-Hydroxyvoriconazole (MNXM1560288; vmhM:4oh_vcz), C3H3NO2, charge 0, SMILES OC1=CON=C1
- 4-Hydroxyvoriconazole Glucuronide (MNXM1560289; vmhM:4oh_vcz_glc), C22H22F3N5O8, charge 0, SMILES O=C(O)[C@H]1OC(OC[C@@H](C2=NC=NC=C2F)[C@](O)(CN2C=NC=N2)C2=C(F)C=C(F)C=C2)[C@H](O)[C@@H](O)[C@@H]1O
- H2O (WATER; mnx:WATER), H2O, charge 0, SMILES [H]O[H]

The same reaction in each source database:
- VMH 4OH_VCZ_GLC_GLCAASE: Water + 4-Hydroxyvoriconazole Glucuronide => h + D-glucuronate + 4-Hydroxyvoriconazole
- VMH 4OH_VCZ_GLC_GLCAASEe: Water + 4-Hydroxyvoriconazole Glucuronide => D-glucuronate + h + 4-Hydroxyvoriconazole
- VMH 4OH_VCZ_GLC_GLCAASEepp: Water + 4-Hydroxyvoriconazole Glucuronide => D-glucuronate + h + 4-Hydroxyvoriconazole
